Pathway figure: Changes in expression of pattern-recognition receptors and signaling genes in a pathway identified by IPA
Paper: Sodium Methyldithiocarbamate Exerts Broad Inhibition of Cellular Signaling and Expression of Effector Molecules of Inflammation. Xiaomin Deng, et al. Toxicol Sci. 2013 Dec;136(2):430-442. PMC3858190, F5

Caption: Changes in expression of pattern-recognition receptors and signaling genes in a pathway identified by IPA. Green symbols indicate decreased gene expression caused by SMD, no color represents no significant effect, and pink to red indicates increased expression caused by SMD. However, in some cases, symbols with no color did exhibit potentially biologically relevant changes (noted below), but they are not shown as green or red because one of the values in the set is below the limits of detection or the difference is not statistically significant. The following fold changes were observed comparing the LPS and the LPS + SMD at 300mg/kg groups: TLR3, −7.9-fold; IRF-7, −13-fold; IRF-3, −2.3-fold; NF-κB (p50), −4.2-fold; RIG-I (DDX58), −5.0-fold; MyD88, −2.2-fold; NOD1 (CARD4), −3.5-fold; PKR (EIF2AK2), −11.6-fold; RIP-2 (RIPK-2), −2.8-fold; OAS-1a, −5.9-fold; IL-6, +6.9-fold; IFN-α/β, −1.2-fold; IL-10, +2.2-fold; IL-12 (p40), −2.2-fold; Dectin-1, +6.4-fold. Abbreviations: IFN, interferon; IL, interleukin; IPA, Ingenuity Pathway Analysis; IRF, interferon regulatory factor; LPS, lipopolysaccharide; SMD, sodium methyldithiocarbamate; TLR, Toll-like receptor.
